Pathway figure: Rewiring Cells: Synthetic biology as a tool to interrogate the organizational principles of living systems
Paper: Rewiring Cells: Synthetic biology as a tool to interrogate the organizational principles of living systems. Caleb J. Bashor, et al. Annu Rev Biophys. ;39:515-537. PMC2965450, F6

Caption: (a) Cellular networks involve many diverse information encoding currencies. This heterogeneity presents a challenge to the synthetic biologist who wants to add novel links to engineer the network. (b) Many of the reversible reactions that are used as signaling currencies in post-translational networks can be understood in terms of a reader/writer/eraser paradigm. Writers enzymatically catalyze the transfer of chemical marks onto target molecules; Erasers catalyze the removal of chemical mark. Inputs to the node is used to control the writers and erasers. The presence of a mark is then read out by a reader module, which can either come in the form an altered functionality, or some type of binding partner that recognizes and binds to the molecule that bears the chemical mark. Reader/writer/eraser triads can be used to generate reversible linkages in signaling a network, and are an attractive target for synthetic biology. Phosphorylation is the most familiar example of a chemical currency that conforms to the reader/writer/eraser paradigm. Kinases are responsible for transferring phosphates onto a variety of different types of cellular targets, while phosphatases act as erasers by dephosphorylating those targets. A diverse number of readers exist for phosphate marks. Phosphorylation of protein targets, for example, can result in allosteric alteration of binding surfaces such that they either bind to or disengaged from binding partners. Additionally, interaction domains that specifically recognize phosphorylated protein motifs (SH2's, WW's, FHA's) represent a common mechanisms for generating reversible interactions between nodes in a signaling pathway. GTPases follow the reader/writer/eraser paradigm as well, except that the reversible chemical mark (the structure of the guanine nucleotide) is translated into protein surface conformational changes which are read out by the interacting proteins that act as readers. The ubiquitination of protein targets and the reversible chemical modification of histones are two additional types of modular, reversible regulation currencies. In the case of ubiquitination, E3 complexes act as writers, transferring ubiquitin to protein targets. DUB's are responsible catalyzing de-ubiquitination reactions. Depending on the number of ubiquitin tags, and configuration of the tags, ubiquitination can lead to proteasome-mediated degradation, or recruitment via biding to non-proteasomal UBD's. Histone modifications constitute a diverse class of reversible chemical modifications which are used to modify the state of chromatin. Histone modifying enzymes, which acts as writers, use methylation and acetylation to write reversible marks onto resides found in histone proteins. Marks then recruit chromo domain and bromo domain-containing factors that alter chromatin state. (c) natural networks link nodes of different currencies by using modular connecter devices - devices that read in the output of the upstream currency and use it to control the input to a downstream currency. Making diverse modular connecter devices is a key goal in developing a synthetic biology toolkit. (d) Using phosphorylation as an example currency, we illustrate the range of downstream connections that could in principle be regulated by this currency. In principle, synthetic biologists should be able to construct new connections of all of these types.
